Reaction: (S)-lactate acetaldehyde-lyase (formate-forming)
KEGG reaction R00753

Equation
(S)-Lactate <=> Formate + Acetaldehyde

Compounds
* Formate (C00058, CH2O2)
* Acetaldehyde (C00084, C2H4O)
* (S)-Lactate (C00186, C3H6O3)

Substrate-product pairs
* Formate / (S)-Lactate (RC00373)
* Acetaldehyde / (S)-Lactate (RC00374)

Pathways
* Pyruvate metabolism (map00620)
* Metabolic pathways (map01100)

Enzymes
* lactate aldolase (EC 4.1.2.36)

Cross-references
* RHEA: 17912
